Pathway figure: Abridged general view for the interplay among Runx2/Dicer/miRNA pathway in osteogenesis
Paper: Runx2 /DICER/miRNA Pathway in Regulating Osteogenesis. Leilei Zheng, et al. J Cell Physiol. ;232(1):182-191. PMC5028245, F7

Caption: Abridged general view for the interplay among Runx2/Dicer/miRNA pathway in osteogenesis. MiR-335-5p acts as a suppressor by targeting DKK1, which activates Wnt signaling and promotes osteogenic differentiation. MiRNA 17-92 cluster directly targets the proapoptotic factor BIM to downregulate BIM expression.
